# glutathione-independent formaldehyde dehydrogenase
KEGG ortholog K00148
Symbol: fdhA
EC: 1.2.1.46

Reactions catalysed
  Formaldehyde + NAD+ + H2O <=> Formate + NADH + H+ (R00604)

Pathways
  Chloroalkane and chloroalkene degradation (map00625)
  Methane metabolism (map00680)
  Metabolic pathways (map01100)
  Microbial metabolism in diverse environments (map01120)
  Carbon metabolism (map01200)

Functional classification
  Enzymes > 1. Oxidoreductases > 1.2  Acting on the aldehyde or oxo group of donors > 1.2.1  With NAD+ or NADP+ as acceptor > 1.2.1.46  formaldehyde dehydrogenase

Genes in model organisms
  Bacillus subtilis subsp. subtilis 168: yycR
  Pseudomonas aeruginosa PAO1: fdhA

Cross-references
  GO: 0018467

References
  Diab F et al. Succinate-mediated catabolite repression control on the production of glycine betaine catabolic enzymes in Pseudomonas aeruginosa PAO1 under low and elevated salinities. Microbiology 152:1395-406 (2006) doi:10.1099/mic.0.28652-0
